1-Butanol
Mus musculus, Comparative Toxicogenomics Database, MeSH D020001

1-Butanol results in increased expression of mRNA:
- Fos (PMID 12782152)

1-Butanol results in increased activity of protein:
- Gabra1 (PMID 16807363)

1-Butanol affects the activity of protein:
- Mtor (PMID 16537399)

1-Butanol results in decreased activity of protein:
- Pld1 (PMID 19284563)

Interactions in context:
- 1-Butanol inhibits the reaction [Phospholipids results in increased phosphorylation of AKT1 protein] (PMID 15956784)
- 1-Butanol inhibits the reaction [C5 protein results in increased phosphorylation of and results in increased activity of MAPK1 protein] (PMID 19346296)
- 1-Butanol inhibits the reaction [C5 protein results in increased phosphorylation of and results in increased activity of MAPK3 protein] (PMID 19346296)
- 1-Butanol inhibits the reaction [C5 protein results in increased phosphorylation of MAPK1 protein] (PMID 19284563)
- 1-Butanol inhibits the reaction [C5 protein results in increased phosphorylation of MAPK3 protein] (PMID 19284563)
- 1-Butanol inhibits the reaction [PDGFB protein results in increased expression of FOS mRNA] (PMID 12782152)
- 1-Butanol results in decreased phosphorylation of and results in decreased activity of MAPK1 protein (PMID 15657063)
- 1-Butanol affects the reaction [RACK1 protein affects the reaction [Tetradecanoylphorbol Acetate results in increased phosphorylation of and results in increased activity of MAPK3 protein]] (PMID 12782152)
- 1-Butanol inhibits the reaction [PDGFB protein results in increased phosphorylation of and results in increased activity of MAPK3 protein] (PMID 12782152)
- 1-Butanol results in decreased phosphorylation of and results in decreased activity of MAPK3 protein (PMID 15657063)
- 1-Butanol inhibits the reaction [lysophosphatidic acid results in increased activity of PIP5K1A protein] (PMID 10913605)
- 1-Butanol inhibits the reaction [Lipopolysaccharides results in increased expression of PTGS2 mRNA] (PMID 12872987)
- 1-Butanol inhibits the reaction [Lipopolysaccharides results in increased expression of PTGS2 protein] (PMID 12872987)
- 1-Butanol inhibits the reaction [Phospholipids results in increased localization of SLC2A1 protein] (PMID 15956784)
